(Man)1 (Ser/Thr)1
KEGG glycan G13027

Properties
* Mass: 162.1 (Ser/Thr)
* Composition: (Man)1 (Ser/Thr)1

Pathways
* Mannose type O-glycan biosynthesis (map00515)
* Metabolic pathways (map01100)

Modules
* O-glycan biosynthesis, mannose type (core M3) (M00872)

Cross-references
* GlyTouCan: G61491DK
